Cholesterol biosynthesis
Organism: Danio rerio. WikiPathways WP1387.
This pathway was inferred from Homo sapiens pathway WP197(r21093)] with a 82% conversion rate.
Classified as: cholesterol biosynthetic pathway

Cholesterol is a waxy steroid metabolite found in the cell membranes and transported in the blood plasma of all animals. It is an essential structural component of mammalian cell membranes, where it is required to establish proper membrane permeability and fluidity. In addition, cholesterol is an important component for the manufacture of bile acids, steroid hormones, and several fat-soluble vitamins. Cholesterol is the principal sterol synthesized by animals, but small quantities are synthesized in other eukaryotes, such as plants and fungi. It is almost completely absent among prokaryotes, which include bacteria.

Source: Wikipedia

Steps of the pathway (the order is not curated; it follows the arrows of the diagram):
1. Fatty Acid Degradation -> Acetyl-CoA
2. Acetyl-CoA -> HMG-CoA (stimulated by hmgcs1)
3. HMG-CoA -> Mevalonic acid (stimulated by (hmgcra, hmgcrb))
4. Mevalonic acid -> Mevalonic acid-5P (stimulated by mvk)
5. Mevalonic acid-5P -> Mevalonic acid 5-pyrophosphate (stimulated by pmvk)
6. Mevalonic acid 5-pyrophosphate -> isopentenyl pyrophosphate (stimulated by mvd (mvda))
7. isopentenyl pyrophosphate -> farnesyl pyrophosphate (stimulated by fdps)
8. farnesyl pyrophosphate -> Squalene (stimulated by fdft1)
9. Squalene -> (S)-2,3-Epoxysqualene (stimulated by sqlea)
10. (S)-2,3-Epoxysqualene -> Lanosterin (stimulated by lss)
11. Lanosterin -> Lathosterol (stimulated by (nsdhl, msmol (msmo1), cyp51 (cyp51a1)); dashed line)
12. Lathosterol -> 7-Dehydrocholesterol (stimulated by sc5d)
13. 7-Dehydrocholesterol -> Cholesterol (stimulated by dhcr7)
14. Dimethylallylpyrophosphate <-> isopentenyl pyrophosphate (stimulated by idi1)
15. Dimethylallylpyrophosphate -> Geranyl-PP (stimulated by fdps)
16. Geranyl-PP -> farnesyl pyrophosphate (stimulated by fdps)

Gene products (16): nsdhl, fdps, hmgcs1, msmo1, sqlea, idi1, mvda, cyp51a1, hmgcra, dhcr7, pmvk, sc5d, fdft1, lss, mvk, hmgcrb

Small molecules: (S)-2,3-Epoxysqualene, Mevalonic acid, farnesyl pyrophosphate, Lathosterol, Lanosterin, Mevalonic acid 5-pyrophosphate, 7-Dehydrocholesterol, isopentenyl pyrophosphate, HMG-CoA, Geranyl-PP, Cholesterol, Mevalonic acid-5P, Squalene, Acetyl-CoA, Dimethylallylpyrophosphate

Notes on components:
- nsdhl: NAD(P) dependent steroid dehydrogenase-like
References:
- Sagami H et al. (1993) Geranylgeranyl diphosphate synthase catalyzing the single condensation between isopentenyl diphosphate and farnesyl diphosphate. J Biochem. PMID 8407863
- Bard M et al. (1996) Cloning and characterization of ERG25, the Saccharomyces cerevisiae gene encoding C-4 sterol methyl oxidase. Proc Natl Acad Sci U S A. PMID 8552601
- Liu XY et al. (1999) The gene mutated in bare patches and striated mice encodes a novel 3beta-hydroxysteroid dehydrogenase. Nat Genet. PMID 10369263
- Li L et al. (1996) Characterization of yeast methyl sterol oxidase (ERG25) and identification of a human homologue. J Biol Chem. PMID 8663358
- Noshiro M et al. (1997) Structural and evolutionary studies on sterol 14-demethylase P450 (CYP51), the most conserved P450 monooxygenase: I. Structural analyses of the gene and multiple sizes of mRNA. J Biochem. PMID 9498553
- Ohashi M et al. (2003) Localization of mammalian NAD(P)H steroid dehydrogenase-like protein on lipid droplets. J Biol Chem. PMID 12837764
- Gaylor JL (2002) Membrane-bound enzymes of cholesterol synthesis from lanosterol. Biochem Biophys Res Commun. PMID 11969204